Reaction: 4-Methylbenzoylformic acid <-> CO2 + p-Tolualdehyde (SABIO-RK)

Enterobacter cloacae: indolepyruvate decarboxylase (EC 4.1.1.74), ipdC (P23234). Source: Studies on structure-function relationships of indolepyruvate decarboxylase from Enterobacter cloacae, a key enzyme of the indole acetic acid pathway (PMID 12752452).
  - 4-Methylbenzoylformic acid => p-Tolualdehyde + CO2; rate law Michaelis-Menten; recombinant; pH 6.5, 30 °C; kcat 4.5 ± 0.08 s^-1, Km(4-Methylbenzoylformic acid) 0.000127 ± 7e-06 M, concentration(4-Methylbenzoylformic acid) 0 to 0.001 M, kcat/Km(4-Methylbenzoylformic acid) 3.5e+04 M^-1 s^-1